2-Hydroxy-4-(2-oxo-1,3-dihydro-2H-inden-1-ylidene)but-2-enoic acid (cpd04860) in ModelSEED biochemistry

formula C13H9O4, charge -1, mass 229.0; SMILES O=C([O-])/C(O)=C/C=C1\Cc2ccccc2C1=O; InChIKey MZXLUQGYWMMWCS-LDABVSGMSA-M

KEGG C07725

Formed in:
- O2 + 1,2-Dihydroxyfluorene => H+ + 2-Hydroxy-4-(2-oxo-1,3-dihydro-2H-inden-1-ylidene)but-2-enoic acid (rxn03712, EC 1.13.11.-)
Consumed in:
- H2O + 2-Hydroxy-4-(2-oxo-1,3-dihydro-2H-inden-1-ylidene)but-2-enoic acid => Pyruvate + H+ + 1-Formyl-2-indanone (rxn03833)